Regulated entity: RAD50
Type: protein
Organism: Homo sapiens
Identifier: Q92878
Protein name: DNA repair protein RAD50

Curated causal relations that act on it:
1. RBL2 (Retinoblastoma-like protein 2) up-regulates the activity of RAD50 by binding.
  Evidence (PMID 16600870; Homo sapiens, HFF-1 cell): We propose that p130, forming a complex with Rad50 through RINT-1, blocks telomerase-independent telomere lengthening in normal cells.
2. ATM (Serine-protein kinase ATM) acts, with unknown effect, on RAD50 by phosphorylation at Ser635 (KLFDVCGsQDFESDL).
  Evidence (PMID 17570479; Homo sapiens): The ms/ms fragmentation spectra (figure s7) confirmed the phosphorylation of rad50 at the predicted atm substrate site, s635, in agreement with published data